MNXR131115: aralkylamine dehydrogenase (azurin)

Reaction: Reduced acceptor + (4-hydroxyphenyl)acetaldehyde + NH4(+) = tyramine + Acceptor + H2O
Not balanced or not checked.
Compounds:
- Reduced acceptor (MNXM1102420; sabiorkM:3063)
- (4-hydroxyphenyl)acetaldehyde (MNXM479; chebi:15621), C8H8O2, charge 0, SMILES O=CCC1=CC=C(O)C=C1
- NH4(+) (MNXM729302; chebi:28938), H4N, charge 1, SMILES [H][N+]([H])([H])[H]
- tyramine (MNXM603; chebi:327995), C8H12NO, charge 1, SMILES [NH3+]CCC1=CC=C(O)C=C1
- Acceptor (MNXM8975; keggC:C00028)
- H2O (WATER; mnx:WATER), H2O, charge 0, SMILES [H]O[H]
EC numbers: 1.4.9.2 (aralkylamine dehydrogenase (azurin))

The same reaction in each source database:
- SABIO-RK 12151: H2O + Acceptor + Tyramine = NH3 + Reduced acceptor + 4-Hydroxyphenylacetaldehyde
